STB4 (SGD:S000004621)
GO-CAM causal activity model. Organism: Saccharomyces cerevisiae S288C.

Annotated activities:
- STB4 has DNA binding [sequence similarity: PMID 9393435]
- STB4 has no recorded biological process [no data found: GO_REF:0000015]
- STB4 has sequence-specific DNA binding [high throughput direct assay: PMID 19111667]
- STB4 has zinc ion binding [automatically integrated combinatorial: PMID 30358795]
Other statements:
- STB4 (located in mitochondrion) [high throughput direct assay: PMID 26928762]
- STB4 (located in nucleus) [sequence similarity: PMID 9393435]